Pathway: proteasomal Pup-dependent pathway
Organism: Mycobacterium marinum (strain ATCC BAA-535 / M)

Class: Protein degradation

Member: Proteasome-associated ATPase, gene mpa (MMAR_3091), UniProt B2HFW2
  Function: ATPase which is responsible for recognizing, binding, unfolding and translocation of pupylated proteins into the bacterial 20S proteasome core particle. May be essential for opening the gate of the 20S proteasome via an interaction with its C-terminus, thereby allowing substrate entry and access to the site of proteolysis. Thus, the C-termini of the proteasomal ATPase may function like a 'key in a lock' to induce gate opening and therefore regulate proteolysis.
  Evidence for the pathway: by sequence model
Member: Pup--protein ligase, gene pafA (MMAR_3083), UniProt B2HFV4, EC 6.3.1.19
  ATP + [prokaryotic ubiquitin-like protein]-L-glutamate + [protein]-L-lysine = ADP + phosphate + N(6)-([prokaryotic ubiquitin-like protein]-gamma-L-glutamyl)-[protein]-L-lysine.
  Evidence for the pathway: by sequence model
Member: Proteasome subunit alpha, gene prcA (MMAR_3084), UniProt B2HFV5
  Regulation: The formation of the proteasomal ATPase ARC-20S proteasome complex, likely via the docking of the C-termini of ARC into the intersubunit pockets in the alpha-rings, may trigger opening of the gate for substrate entry. Interconversion between the open-gate and close-gate conformations leads to a dynamic regulation of the 20S proteasome proteolysis activity.
  Location: Cytoplasm
  Function: Component of the proteasome core, a large protease complex with broad specificity involved in protein degradation.
  Evidence for the pathway: by sequence model
Member: Proteasome subunit beta, gene prcB (MMAR_3085), UniProt B2HFV6, EC 3.4.25.1
  Cleavage of peptide bonds with very broad specificity.
  Regulation: The formation of the proteasomal ATPase ARC-20S proteasome complex, likely via the docking of the C-termini of ARC into the intersubunit pockets in the alpha-rings, may trigger opening of the gate for substrate entry. Interconversion between the open-gate and close-gate conformations leads to a dynamic regulation of the 20S proteasome proteolysis activity.
  Location: Cytoplasm
  Function: Component of the proteasome core, a large protease complex with broad specificity involved in protein degradation.
  Evidence for the pathway: by sequence model
Member: Prokaryotic ubiquitin-like protein Pup, gene pup (MMAR_3086), UniProt B2HFV7
  Function: Protein modifier that is covalently attached to lysine residues of substrate proteins, thereby targeting them for proteasomal degradation. The tagging system is termed pupylation.
  Evidence for the pathway: by sequence model
